Organism: Mus musculus
Source: PhosphoSitePlus regulatory sites

Modified sites with a known effect (3):
- S129 phosphorylation: ELDHERMsYLLYQML | domain Pkinase | function: enzymatic activity, induced | PMID 16061178
- T183 phosphorylation: ACTNFMMtPYVVTRY | domain Pkinase | function: enzymatic activity, induced | process: apoptosis, induced; cell motility, induced; transcription, inhibited | note: GTS sequence  motif  within  the  activation  loop  offers a higher phosphorylation efficiency and therefore functional activation of JNK1 over JNK2.; Fyn and thapsigargin-induced cell death; transcription leading to gene expression, epithelial cell migration and eyelid closure. | PMID 16061178; 18032450; 26306048
- Y185 phosphorylation: TNFMMTPyVVTRYYR | domain Pkinase | function: enzymatic activity, induced | process: apoptosis, induced; cell motility, induced; transcription, inhibited | note: GTS sequence  motif  within  the  activation  loop  offers a higher phosphorylation efficiency and therefore functional activation of JNK1 over JNK2.; Fyn and thapsigargin-induced cell death; transcription leading to gene expression, epithelial cell migration and eyelid closure. | PMID 16061178; 18032450; 26306048

Protein: Mapk9 (mitogen-activated protein kinase 9)
Protein type: EC 2.7.11.24; KINASE; Kinase, protein; Protein kinase, CMGC; Protein kinase, Ser/Thr (non-receptor)
UniProt: Q9WTU6
